MNXR144024: RXN-4727.c

Reaction: UDP + 7-(alpha-D-glucosyl)-N(6)-isopentenyladenine + H(+) = UDP-alpha-D-glucose + N(6)-dimethylallyladenine
Mass and charge balanced.
Compounds:
- UDP (MNXM1102128; chebi:58223), C9H11N2O12P2, charge -3, SMILES O=C1C=CN([C@@H]2O[C@H](COP(=O)([O-])OP(=O)([O-])[O-])[C@@H](O)[C@H]2O)C(=O)N1
- 7-(alpha-D-glucosyl)-N(6)-isopentenyladenine (MNXM18765; chebi:74321), C16H23N5O5, charge 0, SMILES CC(C)=CCNC1=C2C(=NC=N1)N=CN2[C@H]1O[C@H](CO)[C@@H](O)[C@H](O)[C@H]1O
- H(+) (MNXM1; mnx:PROTON), H, charge 1, SMILES [H+]
- UDP-alpha-D-glucose (MNXM1364019; chebi:58885), C15H22N2O17P2, charge -2, SMILES O=C1C=CN([C@@H]2O[C@H](COP(=O)([O-])OP(=O)([O-])O[C@H]3O[C@H](CO)[C@@H](O)[C@H](O)[C@H]3O)[C@@H](O)[C@H]2O)C(=O)N1
- N(6)-dimethylallyladenine (MNXM727256; chebi:17660), C10H13N5, charge 0, SMILES CC(C)=CCNC1=C2N=CNC2=NC=N1
EC numbers: 2.4.1; 2.4.1.-

The same reaction in each source database:
- MetaCyc RXN-4727: UDP-alpha-D-glucose + N6-dimethylallyladenine => H+ + isopentenyladenine-7-N-glucoside + UDP
- ModelSEED rxn23986 (RXN-4727.c): N6-Dimethylallyladenine + UDP-GLUCOSE = UDP + isopentenyladenine-7-N-glucoside
- ModelSEED rxn23987 (RXN-4727.c.metaexp.CPD-12575): UDP-glucose + N6-Dimethylallyladenine = UDP + isopentenyladenine-7-N-glucoside
